MNXR173485: R06204

Reaction: beta-D-glucose (MNXM1364060) = 1,3-beta-Glucan (MNXM90673) + H2O (WATER)
Not balanced or not checked.
Compounds:
- beta-D-glucose (MNXM1364060; chebi:15903), C6H12O6, charge 0, SMILES OC[C@H]1O[C@@H](O)[C@H](O)[C@@H](O)[C@@H]1O
- 1,3-beta-Glucan (MNXM90673; seedM:cpd11791)
- H2O (WATER; mnx:WATER), H2O, charge 0, SMILES [H]O[H]
EC numbers: 3.2.1.39 (glucan endo-1,3-beta-D-glucosidase)

The same reaction in each source database:
- ModelSEED rxn15603 (R06204): H2O + 1,3-beta-Glucan = beta-D-Glucose
